Pathway figure: Nanoparticle-based drug delivery system for breast cancer cells
Paper: Nanoparticle-Induced Breast Cancer Cell Death: The Associated Mechanisms of Seven Major Cell Death Pathways in Preclinical Models and a Cross-Validation Model. Shirui Wang, et al. Cells. 2026 Apr;15(7). PMC13072101, F1

Caption: Nanoparticle-based drug delivery system for breast cancer cells. There are various types of nanocarriers, including solid lipid nanoparticles, liposomes, gold nanoparticles, magnetic nanoparticles, polymeric micelles, dendrimers, and mesoporous silica nanoparticles, which are designed to improve drug solubility, stability, bioavailability, and targeted delivery efficiency. The key drug resistance mechanisms and potential therapeutic targets of multidrug resistant breast cancer cells include drug efflux pumps, anti-apoptotic protein Bcl-2, p53 mutations, dynamic changes in tubulin, autophagy activation, gene mutations and DNA abnormalities, down-regulation of topoisomerase IIα, surface and intracellular targets, and DNA repair enhancement. Nanotech-based delivery strategies can overcome multidrug resistance and induce tumor cell death in breast cancer by achieving targeted drug delivery, increasing intracellular drug accumulation and acting on multiple pathways. Grey spheres represent breast cancer cells, while other colored spheres represent various infiltrating immune cells (e.g., lymphocytes and macrophages). Red solid circles represent therapeutic drugs or nano-formulations. Black arrows indicate biological processes. Red cross signs (×) denote the inhibition of specific pathways or the failure of drug-target interactions
